MNXR121170: acetyl-CoA C-acyltransferase

Reaction: 3-oxo-(7Z)-tetradecenoyl-CoA + CoA = acetyl-CoA + (5Z)-dodecenoyl-CoA
Mass and charge balanced.
Compounds:
- 3-oxo-(7Z)-tetradecenoyl-CoA (MNXM1102108; chebi:232679), C35H54N7O18P3S, charge -4, SMILES CCCCCC/C=C\CCCC(=O)CC(=O)SCCNC(=O)CCNC(=O)[C@H](O)C(C)(C)COP(=O)([O-])OP(=O)([O-])OC[C@H]1O[C@@H](N2C=NC3=C2N=CN=C3N)[C@H](O)[C@@H]1OP(=O)([O-])[O-]
- CoA (MNXM727276; chebi:57287), C21H32N7O16P3S, charge -4, SMILES CC(C)(COP(=O)([O-])OP(=O)([O-])OC[C@H]1O[C@@H](N2C=NC3=C2N=CN=C3N)[C@H](O)[C@@H]1OP(=O)([O-])[O-])[C@@H](O)C(=O)NCCC(=O)NCCS
- acetyl-CoA (MNXM1104266; chebi:57288), C23H34N7O17P3S, charge -4, SMILES CC(=O)SCCNC(=O)CCNC(=O)[C@H](O)C(C)(C)COP(=O)([O-])OP(=O)([O-])OC[C@H]1O[C@@H](N2C=NC3=C2N=CN=C3N)[C@H](O)[C@@H]1OP(=O)([O-])[O-]
- (5Z)-dodecenoyl-CoA (MNXM163970; chebi:230464), C33H52N7O17P3S, charge -4, SMILES CCCCCC/C=C\CCCC(=O)SCCNC(=O)CCNC(=O)[C@H](O)C(C)(C)COP(=O)([O-])OP(=O)([O-])OC[C@H]1O[C@@H](N2C=NC3=C2N=CN=C3N)[C@H](O)[C@@H]1OP(=O)([O-])[O-]
EC numbers: 2.3.1.16 (acetyl-CoA C-acyltransferase)

The same reaction in each source database:
- MetaCyc RXN-17795: (5Z)-dodecenoyl-CoA + acetyl-CoA <= 3-oxo-(7Z)-tetradecenoyl-CoA + coenzyme A
- ModelSEED rxn42288: Acetyl-CoA + (5Z)-dodec-5-enoyl-CoA = CoA + 3-oxo-(7Z)-tetradecenoyl-CoA
- VMH RE2917M: Coenzyme A + 3-oxomyrist-7-enoyl-CoA => Acetyl-CoA + cis-laur-5-enoyl-CoA
- VMH RE2917X: Coenzyme A + 3-oxomyrist-7-enoyl-CoA => Acetyl-CoA + cis-laur-5-enoyl-CoA
